Chorismate biosynthesis in Lachnospira eligens (strain ATCC 27750 / DSM 3376 / VPI C15-48 / C15-B4) (Eubacterium eligens)

Class: Metabolic intermediate biosynthesis

Sub-pathway: chorismate from D-erythrose 4-phosphate and phosphoenolpyruvate
Step 3 of 7: 3-dehydroquinate dehydratase, gene aroQ (EUBELI_01325), UniProt C4Z158, EC 4.2.1.10
  3-dehydroquinate = 3-dehydroshikimate + H2O [RHEA:21096]
  Evidence for the pathway: by sequence model
Step 7 of 7: Chorismate synthase, gene aroC (EUBELI_00758), UniProt C4Z562, EC 4.2.3.5
  5-O-(1-carboxyvinyl)-3-phosphoshikimate = chorismate + phosphate [RHEA:21020]
  Cofactors: FMNH2
  Function: Catalyzes the anti-1,4-elimination of the C-3 phosphate and the C-6 proR hydrogen from 5-enolpyruvylshikimate-3-phosphate (EPSP) to yield chorismate, which is the branch point compound that serves as the starting substrate for the three terminal pathways of aromatic amino acid biosynthesis. This reaction introduces a second double bond into the aromatic ring system.
  Evidence for the pathway: by sequence model
